Left side:
- 1-O-alkyl-2-acyl-sn-glycerol [1-alkyl-2-acyl-sn-glycerol]: CHEBI:52595; formula C4H6O4R2, charge 0; SMILES *C(=O)O[C@@H](CO)CO[1*]
- a 1,2-diacyl-sn-glycero-3-phosphocholine [1,2-diacyl-sn-glycero-3-phosphocholine]: CHEBI:57643; formula C10H18NO8PR2, charge 0; SMILES [1*]C(=O)OC[C@H](COP(=O)([O-])OCC[N+](C)(C)C)OC([2*])=O
Right side:
- 1-O-alkyl-2,3-diacyl-sn-glycerol [1-alkyl-2,3-diacyl-sn-glycerol]: CHEBI:76585; formula C5H5O5R3, charge 0; SMILES *OC[C@H](COC(*)=O)OC(*)=O
- a 2-acyl-sn-glycero-3-phosphocholine [2-acyl-sn-glycero-3-phosphocholine]: CHEBI:57875; formula C9H19NO7PR, charge 0; SMILES [1*]C(=O)O[C@H](CO)COP(=O)([O-])OCC[N+](C)(C)C
Reaction SMILES (left to right): *C(=O)O[C@@H](CO)CO[1*].[1*]C(=O)OC[C@]([H])(COP(=O)([O-])OCC[N+](C)(C)C)OC([2*])=O>>*OC[C@H](COC(*)=O)OC(*)=O.[1*]C(=O)O[C@H](CO)COP(=O)([O-])OCC[N+](C)(C)C
Status: preliminary, chemically balanced.

Enzymes curated in Swiss-Prot (5 proteins, 5 organisms):
- Bos taurus (Bovine): PLA2G15, Lysosomal phospholipase A and acyltransferase (Q8WMP9; physiological direction left-to-right; by similarity)
- Canis lupus familiaris (Dog) (Canis familiaris): PLA2G15, Lysosomal phospholipase A and acyltransferase (Q6XPZ3; physiological direction left-to-right; by similarity)
- Homo sapiens (Human): PLA2G15, Lysosomal phospholipase A and acyltransferase (Q8NCC3; physiological direction left-to-right; curator inference; PMID:29724779)
- Mus musculus (Mouse): Pla2g15, Lysosomal phospholipase A and acyltransferase (Q8VEB4; physiological direction left-to-right; curator inference; PMID:17626977)
- Rattus norvegicus (Rat): Pla2g15, Lysosomal phospholipase A and acyltransferase (Q675A5; physiological direction left-to-right; by similarity)

Literature: PMID:16837646, PMID:17626977

These participants make up RHEA:78431: 1-O-alkyl-2-acyl-sn-glycerol + a 1,2-diacyl-sn-glycero-3-phosphocholine = 1-O-alkyl-2,3-diacyl-sn-glycerol + a 2-acyl-sn-glycero-3-phosphocholine
General form of 1 reaction(s):
- a 1-O-alkyl-2-acetyl-sn-glycerol + a 1,2-diacyl-sn-glycero-3-phosphocholine = a 1-O-alkyl-2-acetyl-3-acyl-sn-glycerol + a 2-acyl-sn-glycero-3-phosphocholine (RHEA:78023)
